Pathway: protoheme biosynthesis
Organism: Escherichia coli (strain K12 / DH10B)

Class: Porphyrin-containing compound metabolism

Sub-pathway: protoheme from protoporphyrin-IX
Step 1 of 1: Ferrochelatase, gene hemH (ECDH10B_0431), UniProt B1XFR2, EC 4.98.1.1
  heme b + 2 H(+) = protoporphyrin IX + Fe(2+) [RHEA:22584]
  Location: Cytoplasm
  Function: Catalyzes the ferrous insertion into protoporphyrin IX.
  Evidence for the pathway: by sequence model
